# BRSK1
Type: protein
Organism: Homo sapiens
Identifier: Q8TDC3
Protein name: Serine/threonine-protein kinase BRSK1

Curated causal relations that act on it:
- CAMKK1 (Calcium/calmodulin-dependent protein kinase kinase 1) up-regulates the activity of BRSK1 by phosphorylation.
  Evidence (PMID 18324781; Homo sapiens): In transfected COS-7 cells, kinase activity and Thr (189) phosphorylation of overexpressed SAD-B were significantly enhanced by coexpression of constitutively active CaMKKalpha (residues 1-434) in a manner similar to that observed with coexpression of LKB1, STRAD, and MO25. Taken together, these results indicate that CaMKKalpha is capable of activating SAD-B through phosphorylation of Thr (189) both in vitro and in vivo and demonstrate for the first time that CaMKK may be an alternative activating kinase for SAD-B.
- STK11 (Serine/threonine-protein kinase STK11) up-regulates BRSK1 by phosphorylation at Thr189 (VGDSLLEtSCGSPHY).
  Evidence (PMID 14976552; Homo sapiens): Lkb1 is a master kinase that activates 13 kinases of the ampk subfamily, including mark/par-1we recently demonstrated that the lkb1 tumour suppressor kinase, in complex with the pseudokinase strad and the scaffolding protein mo25, phosphorylates and activates amp-activated protein kinase (ampk). A total of 12 human kinases (nuak1, nuak2, brsk1, brsk2, qik, qsk, sik, mark1, mark2, mark3, mark4 and melk) are related to ampk. Here we demonstrate that lkb1 can phosphorylate the t-loop of all the members of this subfamily, apart from melk, increasing their activity >50-fold